Organism: Homo sapiens

Complexes listed under this subunit:
- [this subunit] x2 [PDB; PDB:2ej8, PDB:2ela]
- APPL2 x2, [this subunit] x2 [PDB, hu.MAP2; PDB:5c5b]

Subunit: APPL1